Reaction: H2O + Ac-AKDGGIFAQSRDRHYLVGTV-NH2 <-> SRDRHYLVGTV-NH2 + Ac-AKDGGIFAQ (SABIO-RK)

Erbovirus A: picornain 3C (EC 3.4.22.28), Q66776. Source: Irreversible inhibitors of the 3C protease of Coxsackie virus through templated assembly of protein-binding fragments (PMID 27677239).
  - Ac-AKDGGIFAQSRDRHYLVGTV-NH2 + H2O => SRDRHYLVGTV-NH2 + Ac-AKDGGIFAQ; inhibited by N-(1-Cycloheptyl-1,2-dihydropyrazol-3-one-5-yl)-3-(phenylsulfonyl)-2E-prop-ene-amide